CDC25B (Homo sapiens): relations recorded in Comparative Toxicogenomics Database
This database curates links between chemicals and genes. Its gene-to-gene pairs are inferred by rule, often only because both genes are linked to the same chemical, so the cited papers may not show a direct effect.

CDC25B controls consumption of sodium arsenate [PMID 20025242].
CDC25B has its expression controlled by CYP3A4 [PMID 33884520]; TGFB1 [PMID 30165855].
CDC25B is affected by 17beta-estradiol [PMID 20208560, 30165855]; 2,3,7,8-tetrachlorodibenzodioxine [PMID 17101203, 19684285]; 2,3-dimethoxynaphthalene-1,4-dione [PMID 19031421]; 4,4'-sulfonyldiphenol [PMID 31601247]; 5-fluorouracil [PMID 16709241, 19272435]; Arsenic [PMID 32525701]; Arsenic Trioxide [PMID 10850458]; CGP 52608 [PMID 28238834]; Copper [PMID 30911355]; FR900359 [PMID 37730182]; Glyphosate [PMID 31295307]; Licochalcone B [PMID 24384411]; Nor-9-carboxy-delta9-THC [PMID 30521419]; Resveratrol [PMID 18089832]; Vitamin E [PMID 19244175]; acrylamide [PMID 32763439]; aflatoxin B1 [PMID 20106945, 30157460]; all-trans-retinoic acid [PMID 33167477]; belinostat [PMID 19606018]; benzo[a]pyrene [PMID 27901495]; benzo[a]pyrene diol epoxide I [PMID 20382639]; bis(2-chloroethyl) sulfide [PMID 25102026]; bisphenol A [PMID 31601247]; busulfan [PMID 20933509]; butanal [PMID 26079696].
CDC25B is affected by caffeine [PMID 35688186]; calcitriol [PMID 21592394]; cannabidiol [PMID 36519830]; chelator [PMID 30911355]; chromium(6+) [PMID 22886373, 30690063]; cinnamaldehyde [PMID 16343908]; clofarabine [PMID 20933509]; cobalt dichloride [PMID 19320972, 19376846]; coumarin [PMID 35688186]; cyclosporin A [PMID 20106945, 25562108]; diallyl trisulfide [PMID 34995734]; dicrotophos [PMID 28302478]; doxorubicin [PMID 29803840]; equol [PMID 16865672]; ethanol [PMID 20621659]; fulvestrant [PMID 20208560]; genistein [PMID 16865672]; hydrogen peroxide [PMID 21179406]; irinotecan [PMID 15956246]; isosilybin A [PMID 18435416]; methylarsonic acid [PMID 20025242]; nickel atom [PMID 19031421, 25583101]; nickel sulfate [PMID 22714537]; paracetamol [PMID 21420995, 22230336, 30723492]; perfluorooctanoic acid [PMID 36326898].
CDC25B is affected by phorbol 13-acetate 12-myristate [PMID 19031421]; potassium dichromate [PMID 11678601]; progesterone [PMID 18497975]; rotenone [PMID 33512557]; silibinin [PMID 18435416]; silver(1+) nitrate [PMID 22831968]; simvastatin [PMID 19110722]; sodium arsenate [PMID 20025242]; sodium arsenite [PMID 12377979, 20025242, 22714537, 28589171, 34032870]; sunitinib [PMID 31533062]; tamoxifen [PMID 20208560]; tebufenpyrad [PMID 33512557]; tert-butyl hydroperoxide [PMID 15336504]; testosterone [PMID 21592394]; tetrachloroethene [PMID 19031421]; trichostatin A [PMID 15901671, 19606018]; urethane [PMID 28818685]; valproic acid [PMID 15901671, 23179753, 25979313, 27188386, 29154799].
CDC25B is in a complex with RORA.